Reaction: Butanal + NADH + H+ <=> 1-Butanol + NAD+
KEGG reaction R03544

Equation
Butanal + NADH + H+ <=> 1-Butanol + NAD+

Compounds
  NAD+ (C00003, C21H28N7O14P2)
  NADH (C00004, C21H29N7O14P2)
  H+ (C00080, H)
  Butanal (C01412, C4H8O)
  1-Butanol (C06142, C4H10O)

Substrate-product pairs
  NAD+ / NADH (RC00001)
  Butanal / 1-Butanol (RC00087)

Pathways
  Butanoate metabolism (map00650)
  Metabolic pathways (map01100)
  Microbial metabolism in diverse environments (map01120)

Enzymes
  (EC 1.1.1.-)

Orthologs
  butanol dehydrogenase (bdhAB, K00100)

Comment
  NADPH (see R03545)

Cross-references
  RHEA: 33202
